HS3ST6 (Homo sapiens): relations recorded in Comparative Toxicogenomics Database
Gene-to-gene relations here were derived automatically, often by joining two papers through a shared chemical. They need not mean that one gene acts on the other.

HS3ST6 has its expression controlled by NOG [PMID 27188386]; TGFB1 [PMID 30165855].
HS3ST6 is affected by 17beta-estradiol [PMID 30165855, 31614463]; Arsenic Trioxide [PMID 25258189]; Resveratrol [PMID 23557933]; aflatoxin B1 [PMID 30157460]; atrazine [PMID 22378314]; avobenzone [PMID 31016361]; benzo[a]pyrene [PMID 27901495, 30157460]; cisplatin [PMID 27392435]; cyclosporin A [PMID 27989131]; dorsomorphin [PMID 27188386]; nickel atom [PMID 24768652]; valproic acid [PMID 28001369, 29154799]; vorinostat [PMID 27188386].